SCN4B (Homo sapiens): relations recorded in HumanCyc
The pairs below are inferred automatically from reactions and complexes. Any citations are for those, not for the pair itself.

SCN4B catalyses a step that follows the step catalysed by ATP1A1 [PMID 1309946, 1325650, 2430951, 2477373, 2559024, 2838329 and 51 more]; ATP1A2 [PMID 1309946, 1325650, 2430951, 2477373, 2559024, 2838329 and 51 more]; ATP1A3 [PMID 1309946, 1325650, 2430951, 2477373, 2559024, 2838329 and 51 more]; ATP1A4 [PMID 1309946, 1325650, 2430951, 2477373, 2559024, 2838329 and 51 more]; ATP1B1 [PMID 1309946, 1325650, 2430951, 2477373, 2559024, 2838329 and 51 more]; ATP1B2 [PMID 1309946, 1325650, 2430951, 2477373, 2559024, 2838329 and 51 more]; ATP1B3 [PMID 1309946, 1325650, 2430951, 2477373, 2559024, 2838329 and 51 more]; FXYD2 [PMID 1309946, 1325650, 2430951, 2477373, 2559024, 2838329 and 51 more]; NKAIN1; NKAIN2; NKAIN3; NKAIN4; SLC24A2; SLC24A3; SLC24A4; SLC24A5; SLC8A1; SLC8A2.
SCN4B catalyses a step that precedes the step catalysed by ATP1A1 [PMID 1309946, 1325650, 2430951, 2477373, 2559024, 2838329 and 51 more]; ATP1A2 [PMID 1309946, 1325650, 2430951, 2477373, 2559024, 2838329 and 51 more]; ATP1A3 [PMID 1309946, 1325650, 2430951, 2477373, 2559024, 2838329 and 51 more]; ATP1A4 [PMID 1309946, 1325650, 2430951, 2477373, 2559024, 2838329 and 51 more]; ATP1B1 [PMID 1309946, 1325650, 2430951, 2477373, 2559024, 2838329 and 51 more]; ATP1B2 [PMID 1309946, 1325650, 2430951, 2477373, 2559024, 2838329 and 51 more]; ATP1B3 [PMID 1309946, 1325650, 2430951, 2477373, 2559024, 2838329 and 51 more]; FXYD2 [PMID 1309946, 1325650, 2430951, 2477373, 2559024, 2838329 and 51 more]; NKAIN1; NKAIN2; NKAIN3; NKAIN4; SLC24A2; SLC24A3; SLC24A4; SLC24A5 [PMID 1309946, 1325650, 7720699, 8626462, 8987816, 9037075 and 41 more]; SLC8A1; SLC8A2.
SCN4B controls transport of the chemical sodium(1+) [PMID 1309946, 1325650, 7720699, 8626462, 8987816, 9037075 and 38 more].